MNXR204248: reaction in the MetaNetX namespace

Reaction: L-citrulline + NH4(+) = L-arginine + H2O
Mass and charge balanced.
Compounds:
- L-citrulline (MNXM1582139; vmhM:citr_L), C6H13N3O3, charge 0, SMILES NC(=O)NCCC[C@H]([NH3+])C(=O)[O-]
- NH4(+) (MNXM729302; chebi:28938), H4N, charge 1, SMILES [H][N+]([H])([H])[H]
- L-arginine (MNXM739527; chebi:32682), C6H15N4O2, charge 1, SMILES NC(=[NH2+])NCCC[C@H]([NH3+])C(=O)[O-]
- H2O (WATER; mnx:WATER), H2O, charge 0, SMILES [H]O[H]

The same reaction in each source database:
- VMH ARGDA: Water + L-arginine => Ammonium + L-citrulline
- VMH HMR_3832: Water + L-arginine => Ammonium + L-citrulline
